Pathway figure: TP53 signaling pathway via cBioPortal
Paper: Comprehensive bioinformatics analysis of the TP53 signaling pathway in Wilms’ tumor. Changjing He, et al. Ann Transl Med. 2020 Oct;8(19):1228. PMC7607069, Figure 9
Possible Homo sapiens genes, matched automatically to the figure's text: CDKN2A, MDM2, MDM4, TP53

Caption: The TP53 signaling pathway via cBioPortal. TP53, tumor protein 53.
